Relations of Homo sapiens ABAT in HumanCyc, through Pathway Commons
Pathway Commons derived these pairs by rule from the database's reactions. Any PMIDs belong to those reactions, and may not test the pair.

ABAT catalyses a step that follows the step catalysed by AADAT [PMID 12126930, 18620547]; AASS [PMID 235294, 1169916, 10775527]; AGXT2; ALDH4A1 [PMID 454616, 2088925, 3944130, 7721088, 8621661, 9700195 and 4 more]; ALDH9A1 [PMID 7851425, 10702312]; ASNS [PMID 2564390]; CAD [PMID 19472]; CISD1 [PMID 36194135]; CTPS1 [PMID 16179339]; CTPS2 [PMID 10899599, 16179339]; D2HGDH [PMID 7564244, 7851425, 11238307, 15070399, 16435184]; FTCD [PMID 12815595]; GFPT1 [PMID 11842094]; GFPT2; GGT5 [PMID 21447318]; GLS [PMID 10719215]; GLS2 [PMID 17267261]; GMPS [PMID 8089153]; GOT1 [PMID 3346220, 7113743, 7460273, 7851425, 11238307, 27827456]; GOT1L1 [PMID 7851425, 11238307]; GOT2 [PMID 754189, 1973834, 3346220, 4052435, 6930651, 7721088 and 9 more]; GPT [PMID 1931970, 7851425, 11238307]; GPT2 [PMID 7851425, 11238307, 11863375]; IDH1 [PMID 7721088, 7851425, 9866202, 10407778, 11238307, 15173171 and 2 more]; IDH2 [PMID 11969, 7721088, 7851425, 8187868, 9866202, 10407778 and 10 more].
ABAT catalyses a step that follows the step catalysed by KYAT1 [PMID 15606768]; KYAT3; L2HGDH [PMID 7851425, 11238307, 15385440, 15548604, 16005139]; NADSYN1 [PMID 12547821]; OPLAH [PMID 21651516]; PFAS [PMID 8110788]; PPAT [PMID 8106516]; PSAT1 [PMID 7851425, 11238307, 12633500]; SLC1A1 [PMID 7914198]; SLC1A2 [PMID 7521911]; SLC1A3; SLC1A6; SLC6A1 [PMID 7851425]; SLC6A11 [PMID 7851425]; SLC6A12 [PMID 7851425]; SLC6A13 [PMID 7851425]; TAT [PMID 1973834, 6128088, 7721088, 7999802, 10407778, 15304357]; UPB1 [PMID 11238307, 11508704].
ABAT catalyses a step that precedes the step catalysed by AADAT [PMID 12126930, 18620547]; AASS [PMID 235294, 1169916, 10775527]; ADHFE1; ALDH6A1 [PMID 1527093, 6418146, 10947204, 11238307, 15304357]; ALKBH1; ALKBH3; ALKBH4; ALKBH5; ALKBH7; ASPH; BBOX1 [PMID 9753662]; CISD1 [PMID 36194135]; EARS2 [PMID 2925663, 7721088, 7851425, 8155713, 8269919, 8786138 and 4 more]; EPRS1 [PMID 7851425, 11238307]; FPGS [PMID 1409616, 7721088, 7851425, 8662720, 10407778, 10777604 and 2 more]; FTO; GCLC [PMID 7851425, 9675072, 11238307, 16608839]; GCLM [PMID 7851425, 9675072, 11238307, 16608839]; GOT1 [PMID 3346220, 7113743, 7460273, 7851425, 11238307, 27827456]; GOT1L1 [PMID 7851425, 11238307]; GOT2 [PMID 754189, 1973834, 3346220, 4052435, 6930651, 7721088 and 9 more]; GPT [PMID 1931970, 7851425, 11238307]; GPT2 [PMID 7851425, 11238307, 11863375]; JMJD7 [PMID 29915238]; KDM3A [PMID 16603237, 27337104].
ABAT catalyses a step that precedes the step catalysed by KDM5C [PMID 27337104]; KDM6B [PMID 27337104]; KDM8; KYAT1 [PMID 15606768]; KYAT3; NAGS [PMID 7126172, 7721088, 7851425, 10407778, 11238307, 12459178 and 2 more]; PHYH [PMID 8954107, 9565335, 10767344, 21683154]; PSAT1 [PMID 7851425, 11238307, 12633500]; RIMKLA [PMID 7851425, 11238307]; RIOX1 [PMID 23103944]; RIOX2 [PMID 23103944]; SLC17A6 [PMID 7851425, 11238307]; SLC17A7 [PMID 7851425, 11238307]; SLC17A8 [PMID 7851425, 11238307]; SLC3A2 [PMID 7358676, 7851425, 11238307]; SLC7A11 [PMID 7358676, 7851425, 11238307]; TAT [PMID 1973834, 6128088, 7721088, 7999802, 10407778, 15304357]; TET1 [PMID 20639862, 21817016]; TMLHE [PMID 11431483]; TYW5 [PMID 20972222].